References for The Saxitoxin (STX) Family (TC 8.B.47)

Zakrzewska, S., S.A. Nixon, Z. Chen, H.S. Hajare, E.R. Park, J.V. Mulcahy, K.M. Arlinghaus, E. Neu, K. Konovalov, D. Provasi, T.A. Leighfield, M. Filizola, J. Du Bois, and D.L. Minor, Jr. (2025). Structural basis for saxitoxin congener binding and neutralization by anuran saxiphilins. Nat Commun 16: 3885.